CD44 acts as a co-receptor for several cell surface receptors including RTKs, G-protein coupled receptors, and LRP6
CD44 Acts as a Signaling Platform Controlling Tumor Progression and Metastasis. Véronique Orian-Rousseau. Front Immunol. 2015;6:154. PMC4389564, F1

CD44 acts as a co-receptor for several cell surface receptors including RTKs, G-protein coupled receptors, and LRP6. Hyaluronan binding to CD44 increases CXCL12-induced CXCR4-G Protein signaling (). RTKs activation by their ligands [growth factors (GFs) such as HGF or VEGF] and downstream signaling are dependent on CD44v6 [reviewed in Ref. ()]. In the Wnt-β-catenin pathway, LRP6 recruitment of CD44 leads to β-catenin activation and translocation to the nucleus ().

Text mining of the figure suggests these Homo sapiens genes: CXCL1, CD44, LRP6, CXCR4, CTNNB1
